Organism: Bacillus subtilis 168
Source: DBTBS 4.1

Genes; Synonyms; Direction; Genome position; function, COG ID and conserved groups, where given
rrnA-16S; +; 30277..31829; ribosomal RNA-16S
trnA-Ile; +; 31930..32006; transfer RNA-Ile
trnA-Ala; +; 32018..32093; transfer RNA-Ala
rrnA-23S; +; 32175..35102; ribosomal RNA-23S
rrnA-5S; +; 35235..35346; ribosomal RNA-5S
Operon evidence: Genome analysis
Reference: Ogasawara N, et al. (1983)
Comments:
Binding factor
Regulation; Location; Absolute position; Binding seq.(cis-element); Experimental evidence
SigA; Promoter; -46:+21; 30039..30105; ATATTATGTATTGACTTAGACAACTGAAGGTGTTATTCTAATATACGTCGCTGATGACGAACAGCTT
Ogasawara N, et al. (1983): S1
SigA; Promoter; -45:+14; 30123..30181; TAAAAAGTTGTTGACAGTAGCGGCGGTAAATGTTATGATAATAAAGTCGCTTAAACGAG
Ogasawara N, et al. (1983): S1
Terminator sequence; Absolute position; Position from stop codon; Free energy [kcal/mol]
Downstream of
TTAAACCCAGCTTAATGAGCTGGGTTTTTTGTTTACTCA >>>>>>>> <<<<<<<<
rrnA-5S

Regulated operon: rrnA-16S-trnA-Ile-trnA-Ala-rrnA-23S-rrnA-5S
